Ortholog: RNA-binding protein 24/38
KEGG ortholog K25006
Symbol: RBM24_38

Functional classification
KEGG Orthology (KO) > Brite Hierarchies > Protein families: genetic information processing > Spliceosome
Spliceosome > Other splicing related proteins > Spliceosome associated proteins (SAPs) > RNA binding proteins (RBPs)

Genes in model organisms
Homo sapiens (human): RBM24, RBM38
Mus musculus (house mouse): Rbm38, Rbm24
Caenorhabditis elegans (nematode): sup-12
Arabidopsis thaliana (thale cress): AT1G78260
Rattus norvegicus (rat): Rbm38, Rbm24
Danio rerio (zebrafish): rbm38, rbm24a, rbm24b
Oryza sativa japonica (Japanese rice): 4330772, 4340517

Cross-references
GO: 0003730

References
Jin D et al. RNA-binding motif protein 24 regulates myogenin expression and promotes myogenic differentiation. Genes Cells 15:1158-67 (2010) PMID:20977548
